heme binding enabled by xgb (D. rero)
GO-CAM causal activity model. Organism: Danio rerio.

Activities:
1. heme binding, enabled by xgb [PMID 36058051]

Gene products: xgb